MNXR196818: ginsenosidase type III

Reaction: 2 D-glucose (MNXM1364061) + (3beta,12beta)-3,12-dihydroxydammar-24-en-20-yl beta-D-glucopyranoside (MNXM1368177) = (20S)-ginsenoside Rd (MNXM726320) + 2 H2O (WATER)
Mass and charge balanced.
Compounds:
- D-glucose (MNXM1364061; chebi:4167), C6H12O6, charge 0, SMILES OC[C@H]1OC(O)[C@H](O)[C@@H](O)[C@@H]1O
- (3beta,12beta)-3,12-dihydroxydammar-24-en-20-yl beta-D-glucopyranoside (MNXM1368177; seedM:cpd35012), C36H62O8, charge 0, SMILES CC(C)=CCCC(C)(O[C@@H]1O[C@H](CO)[C@@H](O)[C@H](O)[C@H]1O)[C@H]1CC[C@]2(C)[C@@H]1[C@H](O)C[C@H]1[C@@]3(C)CC[C@H](O)C(C)(C)[C@@H]3CC[C@]12C
- (20S)-ginsenoside Rd (MNXM726320; chebi:67988), C48H82O18, charge 0, SMILES CC(C)=CCC[C@](C)(O[C@@H]1O[C@H](CO)[C@@H](O)[C@H](O)[C@H]1O)[C@H]1CC[C@]2(C)[C@@H]1[C@H](O)C[C@@H]1[C@@]3(C)CC[C@H](O[C@@H]4O[C@H](CO)[C@@H](O)[C@H](O)[C@H]4O[C@@H]4O[C@H](CO)[C@@H](O)[C@H](O)[C@H]4O)C(C)(C)[C@@H]3CC[C@]12C
- H2O (WATER; mnx:WATER), H2O, charge 0, SMILES [H]O[H]
EC numbers: 3.2.1.191 (ginsenosidase type III); 3.2.1.z

The same reaction in each source database:
- ModelSEED rxn40688: 2 H2O + ginsenoside Rd = 2 D-Glucose + (3beta,12beta)-3,12-dihydroxydammar-24-en-20-yl beta-D-glucopyranoside
